Regulation of appetite by (CHRNA3)3:(CHRNB4)2 nAChR activated by nicotine in POMC neurons. (Human)
GO-CAM causal activity model. Organism: Homo sapiens.
Gene products: CHRNA3, CHRNB4, POMC

Activities in causal order:
1. acetylcholine-gated monoatomic cation-selective channel activity, enabled by acetylcholine-gated channel complex (made of CHRNA3, CHRNB4) [direct assay: PMID 31488329]
   cation (located in extracellular region) => cation (located in cytoplasm) [PMID 31488329]
   occurs in: synapse (part of hippocampal neuron) [PMID 21659607]
   part of: regulation of appetite (part of regulation of appetite) [PMID 21659607]
   small-molecule activator (+): nicotine
   indirectly positively regulates (+) step 2 (POMC hormone activity) [direct assay: PMID 21659607]

2. hormone activity, enabled by POMC [mutant phenotype: PMID 9620771]
   occurs in: extracellular region [PMID 9620771]
   part of: regulation of appetite [PMID 9620771]